Itgb3 (MGI:MGI:96612)
Organism: Mus musculus
Type: Gene Ontology causal activity model

Annotated activities:
- Itgb3 has integrin binding; input Itga5 [physical interaction: PMID 8601592]
- Itgb3 acts causally upstream of or within regulation of extracellular matrix organization [mutant phenotype: PMID 22984613]
- Itgb3 acts causally upstream of or within cellular response to platelet-derived growth factor stimulus [mutant phenotype: PMID 22984613]
- Itgb3 acts causally upstream of or within cell-matrix adhesion [genetic interaction: PMID 17099249]
- Itgb3 acts causally upstream of or within positive regulation of fibroblast proliferation [mutant phenotype: PMID 22984613]
- Itgb3 acts causally upstream of or within cell-substrate junction assembly [direct assay: PMID 12867986]
- Itgb3 acts causally upstream of or within blood coagulation, fibrin clot formation [mutant phenotype: PMID 28576878]
- Itgb3 acts causally upstream of or within platelet aggregation [mutant phenotype: PMID 28576878]
- Itgb3 acts causally upstream of or within regulation of cell migration [mutant phenotype: PMID 15031111]
- Itgb3 acts causally upstream of or within platelet-derived growth factor receptor signaling pathway [mutant phenotype: PMID 22984613]
- Itgb3 acts causally upstream of or within regulation of protein tyrosine kinase activity [mutant phenotype: PMID 22984613]
- Itgb3 acts causally upstream of or within positive regulation of cell-matrix adhesion (occurs in fibroblast of cardiac tissue) [mutant phenotype: PMID 22984613]
- Itgb3 acts causally upstream of or within positive regulation of fibroblast migration [mutant phenotype: PMID 22984613]
- Itgb3 acts causally upstream of or within positive regulation of substrate adhesion-dependent cell spreading [mutant phenotype: PMID 22984613]
- Itgb3 has protein binding; input Comp [physical interaction: PMID 23833236]
- Itgb3 has protein binding; input Fn1 [physical interaction: PMID 12867986]
- Itgb3 has protein binding; input Tns3; occurs in cellular_component; occurs in osteoclast [physical interaction: PMID 27505886]
- Itgb3 has protein binding; input Pdia4 [physical interaction: PMID 28576878]
- Itgb3 has protein binding; input Itga5 [physical interaction: PMID 12867986]
Other statements:
- Itgb3 (located in apical plasma membrane (part of luminal cell of prostate epithelium)) [direct assay: PMID 16216233]
- Itgb3 (located in cell surface (part of platelet)) [direct assay: PMID 28576878]
- Itgb3 (located in external side of plasma membrane (part of fibroblast)) [direct assay: PMID 9553049]
- Itgb3 (located in external side of plasma membrane) [direct assay: PMID 12900455]
- Itgb3 (located in nucleus) [sequence orthology: PMID 22027834]
- Itgb3 (part of signaling receptor complex) [sequence orthology: PMID 23382219]